Pathway figure: Towards Defining Nutrient Conditions Encountered by the Rice Blast Fungus during Host Infection
Paper: Towards Defining Nutrient Conditions Encountered by the Rice Blast Fungus during Host Infection. Richard A. Wilson, et al. PLoS One. 2012;7(10):e47392. PMC3468542, F1

Caption: De novo biosynthesis of methionine requires homocysteine derived from cysteine – via cystathionine – and involves cystathionine beta-lyase (MoStr3). Homocysteine might also result from O-acetyl-L-homoserine. O-acetyl-L-homoserine is derived from aspartate in a pathway involving a number of enzymatic steps that have been omitted for clarity . This scheme is based on the predicted methionine and cysteine metabolic pathway map for M. oryzae at the Kyoto Encyclopedia of Genes and Genomes.
